GNAZ (guanine nucleotide binding protein (G protein), alpha z polypeptide)
Signalling relations curated in SPIKE. Organism: Homo sapiens.

- Member of: G-alpha (I) (family); GNA (family)
- Interacts with: DRD5 (IP) [PMID 16189514]; ADORA1 (IP) [PMID 16713569]; RGS20 (IP) [PMID 16189514]; EYA2 (IP) [PMID 16189514]; RGS10 (IP) [PMID 16189514]; RGS7 (IP) [PMID 16189514]